FGF14: pathway-derived functional interactions
Reactome functional interaction network. Organism: Homo sapiens.

FGF14 acts on [activation] CALM3, SCN1B, SCN5A.
FGF14 acts on and is inhibited (-) by [activation, inhibition] CAMK2A, CAMK2B, CAMK2D, CAMK2G.
FGF14 is functionally linked, without direction, to [same reaction] RANGRF.